purine deoxyribonucleosides salvage

Organisms with evidence: Homo sapiens, Drosophila melanogaster, Arabidopsis thaliana, Saccharomyces cerevisiae, Escherichia coli str. K-12 substr. MG1655, Bacillus subtilis subsp. subtilis str. 168
Source: MetaCyc

Identifier: PWY-7224
Pathway class: Metabolic Clusters; Purine Nucleotide Salvage
Expected taxonomic range: Metazoa; Viridiplantae; Bacteria; Archaea

Reaction steps:
1. 2'-deoxyguanosine + ATP => H+ + dGMP + ADP (EC 2.7.1.74, 2.7.1.113, 2.7.1.145; DEOXYGUANOSINE-KINASE-RXN)
   enzyme: 2'-deoxyguanosine kinase [Homo sapiens], encoded by DGUOK (Q16854); cofactors: Mg2+; inhibited by dGTP, dGDP; located in mitochondrion
   enzyme: 2'-deoxyguanosine kinase (ATP) [Homo sapiens], encoded by DCK (P27707); cofactors: Mg2+; located in nucleus
   enzyme: 2'-deoxyguanosine kinase [Drosophila melanogaster], encoded by dnk (CG5452)
   enzyme: 2'-deoxyguanosine kinase [Arabidopsis thaliana], encoded by DNK (Q501D4)
2. ATP + dGMP <=> ADP + dGDP (EC 2.7.4.13, 2.7.4.12; GMKALT-RXN)
   enzyme: dGMP kinase [Saccharomyces cerevisiae], encoded by GUK1 (YDR454C); cofactors: Mg2+
   enzyme: dGMP kinase [Homo sapiens], encoded by GUK1 (Q16774); located in cytosol
   enzyme: dGMP kinase [Arabidopsis thaliana], encoded by AGK1 (At2g41880)
   enzyme: deoxyguanylate kinase [Escherichia coli], encoded by gmk (b3648); located in cytosol
3. ATP + dGDP => ADP + dGTP (EC 2.7.4.6; DGDPKIN-RXN)
   enzyme: dGDP kinase [Escherichia coli], encoded by ndk (b2518), adk (b0474); located in cytosol
   enzyme: dGDP kinase [Arabidopsis thaliana], encoded by NDPK1 (At4g09320)
   enzyme: dGDP kinase [Homo sapiens], encoded by NME1 (P15531) + NME2 (P22392)
   enzyme: dGDP kinase [Saccharomyces cerevisiae], encoded by YNK1 (YKL067W)
4. 2'-deoxyadenosine + ATP => H+ + dAMP + ADP (EC 2.7.1.74, 2.7.1.76, 2.7.1.145; DEOXYADENOSINE-KINASE-RXN)
   enzyme: 2'-deoxyadenosine kinase [Drosophila melanogaster], encoded by dnk (CG5452)
   enzyme: 2'-deoxyadenosine kinase (ATP) [Homo sapiens], encoded by DCK (P27707); cofactors: Mg2+; located in nucleus
   enzyme: 2'-deoxyadenosine kinase [Arabidopsis thaliana], encoded by DNK (Q501D4)
   enzyme: 2'-deoxyadenosine kinase [Homo sapiens], encoded by DGUOK (Q16854); cofactors: Mg2+; inhibited by dGTP, dGDP; located in mitochondrion
   enzyme: 2'-deoxyadenosine kinase [Bacillus subtilis], encoded by dck (BSU00140); cofactors: Mg2+
5. ATP + dAMP => ADP + dADP (EC 2.7.4.13, 2.7.4.11; DEOXYADENYLATE-KINASE-RXN)
   enzyme: dAMP kinase [Homo sapiens], encoded by AK5 (Q9Y6K8); located in cytosol
   enzyme: dAMP kinase [Saccharomyces cerevisiae], encoded by ADK1 (YDR226W); located in cytosol
   enzyme: dAMP kinase, gene not recorded (protein adenylate kinase)
   enzyme: dAMP kinase [Arabidopsis thaliana], encoded by AAK6
6. ATP + dADP => ADP + dATP (EC 2.7.4.6; DADPKIN-RXN)
   enzyme: dADP kinase [Escherichia coli], encoded by ndk (b2518); located in cytosol
   enzyme: dADP kinase [Arabidopsis thaliana], encoded by NDPK1 (At4g09320)
   enzyme: dADP kinase [Saccharomyces cerevisiae], encoded by YNK1 (YKL067W)
   enzyme: dADP kinase [Homo sapiens], encoded by NME1 (P15531) + NME2 (P22392)

Genes (17): DGUOK, DCK, dnk, DNK, GUK1, AGK1, gmk, ndk, NDPK1, NME1, NME2, adk, YNK1, dck, AK5, ADK1, AAK6
